GBP5 (Homo sapiens): relations recorded in Comparative Toxicogenomics Database
Gene-to-gene relations here were derived automatically, often by joining two papers through a shared chemical. They need not mean that one gene acts on the other.

GBP5 has its state changed by ABCC1 [PMID 12018890, 23052202, 26598702]; AQP9 [PMID 15336539, 16968895, 19100828, 23563754, 25953102, 26598702]; CSF3 [PMID 22940758, 26598702]; SLC2A1 [PMID 17064664, 26598702].
GBP5 is affected by 2,3,7,8-tetrachlorodibenzodioxine [PMID 17101203]; Arsenic [PMID 18414638]; Arsenic Trioxide [PMID 26598702]; CGP 52608 [PMID 28238834]; N(alpha)-methyl-L-tryptophan [PMID 31054353]; S-(1,2-dichlorovinyl)-L-cysteine [PMID 35811015]; all-trans-retinoic acid [PMID 33167477]; benzo[a]pyrene [PMID 27901495]; bisphenol A [PMID 29718440, 32156529]; butanal [PMID 26079696]; copper(II) sulfate [PMID 19549813]; doxorubicin [PMID 29803840]; formaldehyde [PMID 28937961]; lipopolysaccharide [PMID 35811015]; malathion [PMID 37047231]; methcathinone [PMID 22303338]; microcystin-LR [PMID 29518473, 37342990]; nickel atom [PMID 24768652, 25583101]; perfluorooctane-1-sulfonic acid [PMID 27153767]; temozolomide [PMID 31758290]; valproic acid [PMID 29154799]; zoledronic acid [PMID 24714768].
GBP5 is in a complex with RORA.